cob(I)alamin-[methionine synthase] (cpd44091) in ModelSEED biochemistry

formula C68H96CoN16O15PR2, charge 0; SMILES *[NH2+][C@@H](Cc1c[nH]c[n+]1[Co-4]123[N]4C5=C(C)C6=[N+]1C(=CC1=[N+]2C(=C(C)C2=[N+]3[C@@](C)([C@H]4[C@H](CC(N)=O)[C@@]5(C)CCC(=O)NC[C@@H](C)OP(=O)([O-])O[C@H]3[C@@H](O)[C@@H](n4cnc5cc(C)c(C)cc54)O[C@@H]3CO)[C@@](C)(CC(N)=O)[C@@H]2CCC(N)=O)[C@@](C)(CC(N)=O)[C@@H]1CCC(N)=O)C(C)(C)[C@@H]6CCC(N)=O)C(*)=O

MetaCyc Methionine-synthase-cob-I-alamins

Formed in:
- Homocysteine + METHIONINE-SYNTHASE-METHYLCOBALAMIN <=> L-Methionine + H+ + cob(I)alamin-[methionine synthase] (rxn60019)
Consumed in:
- H+ + 5-METHYL-THF-GLU-N + cob(I)alamin-[methionine synthase] <=> METHIONINE-SYNTHASE-METHYLCOBALAMIN + THF-GLU-N (rxn57070)